Organism: Homo sapiens
Category: Metabolite Pathway / Drug Action

Summary:
Esomeprazole, sold as Nexium, is a proton pump inhibitor (PPI) class drug that suppresses the final step in gastric acid production. In this pathway, esomeprazole is taken orally and is oxidized in the stomach to form the active metabolite of esomeprazole. This active metabolite then binds covalently to the potassium-transporting ATPase protein subunits, found at the secretory surface of the gastric parietal cell, preventing any stimulus. Because the drug binds covalently, its effects are dose-dependent and last much longer than similar drugs that bind to the protein non-covalently. This is because additional ATPase enzymes must be created to replace the ones covalently bound by pantoprazole. Esomeprazole is used to manage gastroesophageal reflux disease, to prevent stomach ulcers, and can be used to help treat the effects of a H. pylori infection.

Proteins:
Potassium-transporting ATPase subunit beta (ATP4B, P51164); Potassium-transporting ATPase alpha chain 1 (ATP4A, P20648); Chloride intracellular channel protein 2 (CLIC2, O15247); Somatostatin receptor type 4 (SSTR4, P31391); Gastrin (GAST, P01350); Muscarinic acetylcholine receptor M3 (CHRM3, P20309); Histamine H2 receptor (HRH2, P25021); Gastrin/cholecystokinin type B receptor (CCKBR, P32239); Somatostatin (SST, P61278); Carbonic anhydrase 1 (CA1, P00915)

Metabolites:
Acetylcholine; Active Metabolite of Esomeprazole; Adenosine diphosphate; Adenosine triphosphate; Carbon dioxide; Chloride ion; Esomeprazole; Histamine; Hydrogen Ion; Hydrogen carbonate; Phosphate; Potassium; Water

Steps:
1. Transport: Chloride ion [Cytosol] => Chloride ion [Extracellular Space]; transporter: Chloride intracellular channel protein 2 (CLIC2)
2. Adenosine triphosphate [Cytoplasm] + Water [Cytoplasm] + Hydrogen Ion [Cytoplasm] + Potassium [Extracellular Space] => Adenosine diphosphate [Cytoplasm] + Phosphate [Cytoplasm] + Hydrogen Ion [Extracellular Space] + Potassium [Cytoplasm]; enzyme: H(+)/K(+) ATPase subunit (ATP4B, ATP4A) in Cell Membrane; EC 3.6.3.10
3. Hydrogen Ion + Esomeprazole => Active Metabolite of Esomeprazole; in Cytoplasm
4. Carbon dioxide + Water => Hydrogen Ion + Hydrogen carbonate; enzyme: Carbonic anhydrase 1 (CA1); EC 4.2.1.1; in Cytoplasm
5. Transport: Hydrogen carbonate [Cytoplasm] => Hydrogen carbonate

Regulation:
Inhibition (-): Active Metabolite of Esomeprazole inhibition of H+/K+ ATPase; Active Metabolite of Esomeprazole [Cytosol]; H(+)/K(+) ATPase subunit (ATP4B, ATP4A)
Activation (+): Histamine H2 receptor (HRH2) [Cell Membrane]; Histamine Activation of Histamine H2 Receptor; Histamine [Cell Membrane]
Activation (+): Gastrin Activation of Gastrin/cholecystokinin type B receptor; Gastrin/cholecystokinin type B receptor (CCKBR) [Cell Membrane]; Gastrin (GAST) [Cell Membrane]
Activation (+): H(+)/K(+) ATPase subunit (ATP4B, ATP4A); G-Protein Signaling Cascade; Gastrin/cholecystokinin type B receptor (CCKBR)
Inhibition (-): Somatostatin receptor type 4 (SSTR4); Somatostatin inhibition of Somatostatin receptor type 4; Somatostatin (SST)
Activation (+): Muscarinic acetylcholine receptor M3 (CHRM3); Acetylcholine; Acetylcholine activation of Muscarinic acetylcholine receptor M3

Linked pathways:
Histamine Activation of Histamine H2 Receptor; Gastrin Activation of Gastrin/cholecystokinin type B receptor; Somatostatin inhibition of Somatostatin receptor type 4; Acetylcholine activation of Muscarinic acetylcholine receptor M3; Active Metabolite of Esomeprazole inhibition of H+/K+ ATPase; G-Protein Signaling Cascade (SMP0000751) via H(+)/K(+) ATPase subunit, Muscarinic acetylcholine receptor M3, Histamine H2 receptor

References:
PMID 10963283, PMID 19606942, PMID 1656976, PMID 15057823, PMID 15489334, PMID 2160952, PMID 2176086, PMID 15057824, PMID 9339381

Pathway: Esomeprazole Action Pathway (Old) (SMP0000225, PW000315)